Automatic matches of the figure's words to Homo sapiens gene names (unchecked): SMAD3, SMAD2, MTOR, SMAD4

Caption: A schematic presentation of transforming growth factor-beta (TGF-β) signaling pathways. This pathway consists of two distinct modules: canonical signaling and non-canonical signaling. Canonical signaling, as shown in the figure, is a result of the formation of a complex containing Smad2, Smad3, and Smad4. Then, these molecules can translocate into the nucleus to trigger the expression of genes that are responsible for the proliferation and metastasis of cancer cells. Non-canonical signaling is Smad-independent and involves different signaling pathways such as PI3K/Akt, MAP3K7, Ras, and so on. However, final aim of these two signaling pathways is to promote aberrant growth and malignancy of cancer cells.
Paper: Resveratrol Modulates Transforming Growth Factor-Beta (TGF-β) Signaling Pathway for Disease Therapy: A New Insight into Its Pharmacological Activities. Milad Ashrafizadeh, et al. Biomedicines. 2020 Aug;8(8):261. PMC7460084, F1
Pathway figure: Schematic presentation of transforming growth factor-beta (TGFB) signaling pathways
